Drug: Glucose, liquid (JAN/NF)
KEGG drug D04337
Also called: Liquid glucose; Glucose-40 (TN)

[Efficacy]
Diagnostic, Pharmaceutic aid (tablet binder, tablet coating)

[Classification]
Therapeutic category of drugs in Japan > 7  Agents not mainly for therapeutic purpose > 72  Intracorporeal diagnostic agents > 729  Miscellaneous > 7290  Miscellaneous

[Comment]
Therapeutic category: 7290
Product: D04337<JP>

[Cross-references]
PubChem: 47206255
